protoviolaceinate (cpd24292) in ModelSEED biochemistry

formula C21H14N3O3, charge -1, mass 357.0; SMILES O=C([O-])c1[nH]c(-c2c[nH]c3ccc(O)cc23)cc1-c1c[nH]c2ccccc12; InChIKey HNIIMOJBRIPGHJ-UHFFFAOYSA-M

Synonyms: 5-(5-hydroxy-1H-indol-3-yl)-3-(1H-indol-3-yl)-1H-pyrrole-2-carboxylate; protoviolaceinic acid

MetaCyc CPD-14319; ChEBI 90898

Formed in:
- NADPH + O2 + H+ + protodeoxyviolaceinate => H2O + NADP + protoviolaceinate (rxn23602, EC 1.14.13.-)
- O2 + H+ + protodeoxyviolaceinate + NADH-P-OR-NOP <=> H2O + protoviolaceinate + NAD-P-OR-NOP (rxn40970, EC 1.14.13.217)
- NADH + O2 + H+ + protodeoxyviolaceinate => H2O + NAD + protoviolaceinate (rxn52798)
Consumed in:
- NADPH + O2 + H+ + protoviolaceinate => H2O + NADP + violaceinate (rxn23603, EC 1.14.13.-)
- O2 + H+ + protoviolaceinate => H2O + CO2 + proviolacein (rxn23608)
- O2 + H+ + protoviolaceinate + NADH-P-OR-NOP <=> H2O + violaceinate + NAD-P-OR-NOP (rxn41885, EC 1.14.13.224)
- NADH + O2 + H+ + protoviolaceinate => H2O + NAD + violaceinate (rxn52825)
- NADH + 2 O2 + 2 H+ + protoviolaceinate => 2 H2O + NAD + CO2 + 2-indolinone, 3-(2-(5-hydroxyindol-3-yl)-5-oxo-2-pyrrolin-4-ylidene)- (rxn52829)
- NADPH + 2 O2 + 2 H+ + protoviolaceinate => 2 H2O + NADP + CO2 + 2-indolinone, 3-(2-(5-hydroxyindol-3-yl)-5-oxo-2-pyrrolin-4-ylidene)- (rxn52830)